iB21_1397: Histidine metabolism
Organism: Escherichia coli BL21(DE3)
1 reaction.

1. Urocanase (URCN), EC 4.2.1.49
   H2O + Urocanate => 4-Imidazolone-5-propanoate  (cytosol)
   Rhea 13103, 13101; KEGG R02914; MetaNetX MNXR105150 Closed in the default model.